Sulcatol
KEGG compound C07288
Also called: 6-Methylhept-5-en-2-ol; 6-Methyl-5-hepten-2-ol

Properties
- Formula: C8H16O
- Exact mass: 128.1201
- Mol weight: 128.21

Reactions
- Sulcatol + NAD+ <=> Sulcatone + NADH + H+ (R05678, EC 1.1.1.260)

Classification
- Lipids > FA  Fatty acyls > FA05 Fatty alcohols

Cross-references
- CAS: 1569-60-4
- PubChem: 9497
- ChEBI: 15833
- LIPIDMAPS: LMFA05000566
- KNApSAcK: C00029580
- J-GLOBAL: J252.781B
